NDP-N-methyl-L-glucosamine (cpd03996) in ModelSEED biochemistry

formula C12H23NO14P2R, charge -1, mass 467.0; SMILES *[C@@H]1O[C@H](COP(=O)([O-])OP(=O)([O-])O[C@H]2O[C@@H](CO)[C@H](O)[C@@H](O)[C@@H]2[NH2+]C)[C@@H](O)[C@H]1O

KEGG C06592

Formed in:
- Glucose-1-phosphate + NTP + Activated methyl group + Amino group donor <=> Phosphate + NDP-N-methyl-L-glucosamine (rxn06928)
Consumed in:
- O-1,4-alpha-L-Dihydrostreptosyl-streptidine 6-phosphate + NDP-N-methyl-L-glucosamine <=> NDP + Dihydrostreptomycin 6-phosphate (rxn04233)